RPN4 regulon (part 2 of 5)
Saccharomyces cerevisiae S288c, YEASTRACT+

Systematic name: YDL020C
Product: stress-regulated transcription factor RPN4
Targets: 6216 genes: 267 with DNA binding evidence, 6208 with expression evidence, 259 with both
Sign: positive means that the factor raises the gene's expression

YPR158W-B, YCL022C, YKR035C, YLL047W, YLL044W

Microarray analysis - WT vs TF Deletion (indirect evidence; Salin 2008, PMID 18627600). Strain BY4742. Condition: Grown in YPD medium at 30 ºC to and A600 of 0.5. Sodium selenite (1 mM) treatment for 40 min. Transcription factor gene deletion. Genes positively regulated (2106):
PAU8, YAL064W-B, YAL064W, FLO9, NHP6B, PHO3, PBY1, RXT2, YBR096W, VPS15, YBR099C, FES1, VID24, IML3, YBR116C, MRPL36, YBR124W, VMA2, ATG14, HSL7, CKS1, ATG42, APD1, SLI15, AMN1,
CDC28, POP7, SMY2, YBR178W, YPC1, YBR184W, YBR190W, RPL21A, AIM4, MSI1, YBR197C, DER1, MCM7, KTR3, FTH1, ERV15, AME1, YBP1, ATG12, PDB1, TDP1, MCX1, OM14, DAD3, ARC40,
VHC1, ABD1, AAG1, THI2, YBR242W, ALG7, SPO23, MRPS5, DUT1, SHG1, TAE1, YPT10, SDH8, BIT2, HSM3, UBX7, PPS1, SAF1, DUG2, SSH1, YBR284W, APM3, SNF5, PCA1, PHO89,
MAL33, MAL32, YBR300C, YCL068C, HMLALPHA2, HMLALPHA1, YCL065W, KRR1, PRD1, KAR4, SPB1, POF1, GLK1, GID7, SRO9, GRX1, STE50, FUS1, FRM2, KCC4, BUD3, GBP2, STP22, LDB16, YCL002C,
RER1, CDC10, SAT4, ADY2, PGK1, MAK32, YCR022C, SLM5, PMP1, FEN2, SYP1, RPS14A, RRP43, MATALPHA1, TAF2, RRT12, BUD23, RSC6, THR4, CTR86, YIH1, TAH1, ATG15, CPR4, SSK22,
SRB8, CSM1, MSH3, CDC50, HMRA2, EMA35, YCR102C, AAD3, HXT15, THI13, LRG1, AIM6, MFG1, YDL228C, HO, SHS1, WHI4, HBT1, GDH2, SHR3, YDL211C, NHP2, RTN2, ACK1, ASF2,
YDL196W, SNF3, RPL35A, UFD2, YDL185C-A, VMA1, RPL41A, MRX19, AIT1, DLD1, GLT1, NRP1, FAP7, YDL159W-A, YDL158C, DMO2, SAS10, RPN5, BPL1, RPO21, ARF2, STF1, RPP1B, VCX1, CDC48,
SNA4, EXP1, HEM25, CYK3, NUP84, IWR1, YDL109C, DUN1, RPN6, NUR1, YDL085C-A, RPS16B, RPL13A, MDH3, VAM6, BRE1, YET3, YDL071C, YDL068W, UBC9, TSR1, USO1, PBP4, KNH1, STP4,
NPC2, MRP10, PRP11, SIR2, YDL041W, BSC1, GPR1, YDL032W, DBP10, PRP9, GPM2, TSC13, YDL011C, YDL009C, RPT2, ATP16, MCD1, NTH1, YRB1, RAD57, SOK1, YDR010C, PSF1, DAD1, KCS1,
FAL1, RPS11A, REG1, YDR034C-A, ARO3, EHD3, NRG1, EMC10, UBC5, MAK21, YDR061W, LCB2, RRG1, OCA6, DOA4, SNF11, PPH3, PET100, PDC2, SLU7, ILT1, RLI1, YDR094W, YDR095C, BMH2,
ARX1, ARP10, APC4, YDR133C, VPS61, RGP1, SWI5, NUM1, CTH1, GIR2, RPA14, YDR157W, HOM2, ACL4, TRM82, TAF10, HMO1, RSM24, SCC2, CDC1, PLP1, ATC1, CCT6, SLY1, CAB5,
VPS64, EBS1, MSS4, UPC2, AHA1, ADR1, RAD9, GTB1, SIR4, PCF11, COX20, LYS4, FMN1, MRPL7, SEC26, SNU56, AMD2, MNN10, TRS23, VHS1, YDR248C, YDR250C, DIN7, HEL2, MSW1,
CCC2, GLO2, PHM6, DPP1, MGP12, NSE3, HRQ1, SRP101, HDA2, ATP5, GPI11, RSC3, SUM1, HIM1, MCM21, SWA2, DAD4, ASP1, PEP7, YCG1, YSP2, UBX5, MSN5, MRX8, YDR340W,
HXT7, HXT6, SVF1, TRP4, YDR355C, BCP1, CDC40, ESF1, KEI1, PHO92, BCS1, ARH1, ARO10, NKP1, EFT2, SAC7, UBA2, IAT4, SPT3, RPT3, HPT1, RPB7, ADE8, SIZ1, ERD1,
RPL12B, CAD1, BNA7, CYM1, YDR431W, NPL3, PPZ2, GPI19, APT2, SSN2, YDR444W, ECM11, RPS17B, ADA2, TSA2, GUK1, YDR455C, MFA1, SPP41, PKH3, RPL27B, PHO8, VPS3, ITR1, LCD1,
SAM2, SPG3, YDR514C, SLF1, EMI2, EUG1, YDR526C, RBA50, QCR7, PAD1, YDR541C, PAU10, YEL075W-A, DLD3, DSF1, YEL067C, SIT1, PRB1, PCM1, HAT2, RPL12A, AFG1, RML2, TCA17, IES6,
GDA1, RAD23, UTR5, BUD16, YEL025C, RIP1, URA3, MMS21, EAF5, NPP2, GLC3, YEA6, MNN1, NUG1, SEC3, NTF2, PRP22, BUD25, BIM1, AFG3, SPC25, ISC1, SBH2, SRB4, CHO1,
SMB1, CHZ1, ZRG8, YER034W, PHM8, KRE29, YEN1, MXR1, ACA1, SPO73, CAJ1, TPA1, RSM18, JHD1, HOM3, HIS1, RPL34A, FCY21, FCY22, THO1, VHR2, MOT2, ARG56, VTC1, YOS1,
ICP55, AIM9, GET2, AIM10, PTC2, TRP2, TSC11, SHC1, UBP9, PRS2, AST2, MAM1, SPR6, RPL23B, SHO1, AVT6, SCS2, DSE1, RSP5, NSA2, LCP5, YER135C, GDI1, YER138W-A, RTR1,
EMP65, MAG1, DDI1, LSM5, YER152C, PET122, MYG1, GCG1, CHD1, BCK2, ECM32, DMC1, ISC10, FMP10, TOG1, YFL064C, DDI3, AAD16, AGP3, DAK2, RGD2, FMP32, OTU1, ACT1, TUB2,
GYP8, EPL1, GNA1, MDJ1, YFL015C, WWM1, CDC4, SEC4, SPB4, DEG1, YPI1, RPN11, SAD1, UBP6, DCV1, YFR012W-A, ECO1, CDC14, MET10, RPL29, RSC8, IRC5, IRC6, PRE4, RET2,
HXK1, YFR054C, IRC7, YGL260W, YPS5, MNT2, ADH4, ZRT1, FZF1, RTG2, ZIP2, RAI1, GUS1, DOC1, YGL239C, CSE1, HAP2, ADE57, EMC4, EDC1, NIF3, BOL2, YPT32, MIG2, SIP2,
CHC1, POX1, YGL204C, EMP24, YIP4, GCN1, IME4, CDC55, RPS26A, YGL185C, MND1, YGL182C, MPT5, YGL176C, XRN1, HUR1, PMR1, SUT1, ARI1, AMS1, PEX14, NUT1, INO80, RPL9A, RRT6,
HUL5, YGL138C, RPL1B, PCL10, SNT2, SCS3, MET13, MON1, RPS2, NAB2, GPG1, YGL114W, YGL109W, YGL108C, RMD9, SEH1, TOS8, NUP145, YGL081W, HNM1, RPL7A, YGL074C, AFT1, RPB9, ALG2,
PUS2, OLE1, ERV14, YGL052W, RIM8, RNA15, YGL041C, OCH1, VIR1, CGR1, SCW11, CWH41, TRP5, ALK1, CKB1, ATE1, PUF4, ERG4, MPO1, PMC1, RPN14, CDH1, ERP6, ERG26, CUL3,
ECT1, SNU71, YGR025W, MSP1, IMO32, GSC2, TIM21, RPL26B, YGR035C, ACB1, YGR039W, YGR045C, UFD1, YGR051C, FMP48, MUP1, PEF1, ERG25, ADE6, YGR064W, VHT1, GID10, ENV11, PEX8, PAC10,
YGR079W, SLX9, GCD2, PIL1, PDC6, NNF2, UTP22, VAS1, RRP46, ASK10, PCP1, VOA1, CLB1, CLB6, SHY1, DAM1, YGR115C, SPT6, YGR117C, NUP57, COG2, PPT1, VSB1, YGR127W, UTP8,
YGR130C, FHN1, CAF130, LSB1, YGR137W, VPS62, BTN2, SKN1, ENP2, NAT2, RPL24B, CCM1, YGR151C, RSR1, NSR1, RTS3, TIF4631, PUS6, CBP4, YGR176W, TIM13, YGR182C, HGH1, XKS1, FYV8,
TDA10, MVB12, SER2, TRX2, YGR210C, ZPR1, GPI1, CCH1, CRM1, YGR219W, SMI1, BNS1, PHO81, YGR237C, YAP1802, RIE1, NOP19, GCN5, PUP2, ENO1, RAD2, BUD32, MES1, YGR265W, YGR266W,
YGR273C, CWC22, BGL2, ERV29, BIO2, MAL11, PAU12, ARN2, PXP3, DFP4, ECM34, ARN1, VMR1, GUT1, OCA5, RIM101, YHL026C, RIM4, NPR3, SPO11, AIM17, DUR3, PRS3, YHL008C, STE20,
SHU1, MRP4, RPL14B, LEU5, STP2, ERG11, SOD2, TDA3, RPL27A, VPS29, ARD1, YSC84, YSC83, YHR020W, ECM12, MAS2, DAP2, RRM3, ERC1, YHR033W, BCD1, DOG1, DDE1, INM1, SMF2,
CIC1, YHR054C, TRM5, PCL5, ERG7, NMD2, SAE3, LRP1, KSP1, SAM35, RTC3, RPF1, MSR1, HXT4, YHR095W, TRA1, KIC1, GGA2, ERP5, UBA4, APE4, COX23, TOM71, ORC6, MSH1,
ANS1, ARP1, ARO9, YHR138C, SPS100, RPL42B, DCD1, IMP3, SKG6, PEX28, SPO16, RTT107, LAM1, PEX18, MPC2, SOL3, PRP8, DBP8, NMD3, ATG7, ENO2, CTR2, STB5, SVP26, SSP1,
PFS1, CTF8, MDM31, UTP9, RIX1, AIM46, MNL1, SKN7, CRG1, FLO5, YHR212C, YHR214W-A, PHO12, YHR219W, YIL177C, PAU14, YIL175W, YIL174W, CSS1, YIL168W, YIL165C, SMU2, POT1, BNR1, COA1,
UBP7, GUT2, RPL40A, ATG32, REV7, VHS2, KGD1, QDR1, PRM5, HIS5, SEC24, SHQ1, DPH1, YIL102C, XBP1, SGA1, FMC1, PRK1, UTP25, AIM19, YIL086C, SDS3, RPN2, SER33, SPO22,
HOP1, PCI8, MAM33, RPS24B, SEC6, RNR3, YRB2, ARC15, SNP1, YIL055C, YIL054W, GPP1, NEO1, SYG1, AGE2, CBR1, PKP1, APQ12, TED1, CST6, YIL032C, YIL028W, RPB3, HIS6, RPL2B,
PDR11, FAA3, URM1, YIA6, BET1, YIL001W, AIM21, GAT4, VLD1, RPR2, MET28, FLO11, YIR020C, SEC11, INA22, MND2, YVH1, DAL1, DAL4, DAL3, LYS1, HYR1, YPS6, PAU15, PAU1,
IMA4, IMA5, HXT8, YJL213W, OPT1, PEX2, RCY1, YJL202C, MBB1, RPS22A, RPL39, ATP12, SWI3, TOH1, SET2, HAL5, YJL163C, FAR1, YJL156W-A, SSY5, VPS35, INO1, DAS1, RPA34, IDS2,
YAK1, RPB4, YUR1, TIF2, RPS21B, LCB3, MRS3, YJL132W, URA2, YJL127W-A, SPT10, NIT2, LSM1, ALB1, YJL120W, YJL119C, NCA3, YJL107C, IME2, RRN7, APS3, YJL022W, YJL015C, CCT3, RPC17,
YJL009W, CTK2, AVT1, MPP10, MRX12, SAG1, POL31, SPC1, YJR015W, BNA1, GEA1, PET191, SSC1, TAH11, RAD7, BFA1, HIT1, CDC8, APS2, ARP3, RFC2, LIA1, OPI3, YJR084W, TMH11,
STE18, EMC2, FIP1, IME1, RPL43B, YJR096W, YUH1, SOD1, ADO1, CPA2, STE24, IBA57, RPS5, YJR124C, ENT3, VPS70, EFM3, STR2, MNS1, TIM8, IPA1, MGM101, RPS4A, YJR146W, HMS2,
BAT2, YJR149W, DAL5, AAD10, THI11, COS5, YKL225W, YKL222C, FRE2, DOA1, UBA1, MNN4, PTK1, YKT6, MIA40, ACP1, MTR2, SPE1, ZRT3, TPO5, SNU114, EBP2, TPK3, SRP102, YKL153W,
YKL147C, AVT3, RPT1, RPC25, LTV1, TGL1, YKL136W, YKL131W, YKL123W, DGR2, VPH2, YKL115C, KTI12, HAP4, SLD2, AAT1, SEG2, YPF1, UTP11, MTC2, YJU2, YKL091C, MIF2, CYT2, SRX1,
MDH1, HOT13, RRP14, TEF4, VMA5, SMY1, DHR2, OSI1, NUP100, YNK1, MNR2, YKL063C, NUP120, TMA19, DEF1, YKL053W, PTM1, RGT1, AIM26, GPX1, PAN3, SPT23, PAP1, MRPL13, FOX2,
TOF2, FPT1, YKR018C, VPS51, RPC37, SPO14, GAP1, PLN1, TRK2, HFL1, DYN1, RPS21A, GLG1, PAM17, CCP1, BET3, DRE2, YKR073C, TRZ1, HBS1, TGL4, PXL1, SRL3, SRP40, MLP1,
PCK1, UBP11, VBA5, YLL067C, HSU1, JLP1, YLL056C, YCT1, YLL054C, FRE6, VPS13, UBI4, PRP19, RRT7, FRA1, TPO1, HSP104, SSA2, HIF1, DPS1, PUF3, PSR1, SFI1, RTT109, NOC3,
CMS1, NSE1, RLP24, PML1, MEU1, POM34, RSC58, SMF3, YLR036C, PAU23, NFG1, RPS0B, MLO50, FCF2, NRS1, OSW2, SPT8, MNL2, REX2, FRS1, RPL22A, BUD28, PER33, SND2, SPC3,
PET309, FYV7, MEF1, RFU1, BUD20, YLR076C, EMP46, EMP70, RAX2, SMC4, GEP5, NYV1, APC9, CDC45, YLR108C, CCW12, YLR111W, TML25, DCN1, DIP2, ZRT2, USB1, CKI1, TIS11, RKM5,
NHA1, RRN5, PUT1, ACF2, SPE4, YLR149C-A, PCD1, YLR152C, RNH203, YLR156W, ASP3-2, YLR161W, MAS1, SHH4, SEC10, IDP2, YLR177W, TFS1, SAM1, VTA1, EMG1, SKG3, MDL1, HCR1, UPS1,
NCW2, COQ9, YLR202C, HMX1, SEC13, CRR1, CCC1, RSA3, IFH1, UCC1, ECM22, BNA5, YLR232W, EST1, YLR235C, THI7, VPS34, CSC1, IRC20, YEF3, SSP120, SYM1, YLR252W, YLR257W, GSY2,
LCB5, VPS63, YPT6, NEJ1, YLR269C, YLR279W, RSO55, NNT1, YLR287C, YLR297W, YHC1, ECM38, EXG1, HRI1, YLR302C, MET17, ACO1, STT4, IMH1, YLR311C, CDC3, TAD3, SFH1, VPS65, PEX30,
TMA10, RPS25B, YLR334C, RPP0, GAS2, CIS1, YLR349W, LUG1, TAL1, ADE13, YLR363W-A, GRX8, YLR365W, SSQ1, ARC18, ROM2, ELO3, SMC6, RPS29A, ATP10, CST9, AFG2, SKI2, YLR402W, RPL31B,
GAG1, BLS1, YLR415C, URA4, MAG2, YLR428C, IMD3, CNA1, ECM30, CAR2, RPS1A, SIR3, VMA6, FPR4, HMG2, GAB1, YML133C, YML131W, ERO1, COX14, MSC1, NDI1, NGL3, YML116W-A, BUL2,
CAC2, TSL1, UTP14, RPM2, UFO1, ALO1, YML084W, YML083C, YML082W, TDA9, HMG1, RPL6A, POB3, ORC1, TEM1, MFT1, OGG1, YML047W-A, RRN11, LFT1, YOX1, RPS17A, APT1, PSP2, PPZ1,
TAF11, TRM9, UBX2, ERV25, YML009W-B, ERG6, MIN4, YAP1, VRL1, MVP1, TAF4, ANY1, HXT2, CLU1, FMS1, MSS1, PEX12, FAR8, RSF1, EIS1, HOF1, ARP9, IMP2, MIH1, SUB1,
ARA2, IOC4, YMR052C-A, STB2, AAC1, SAM37, ARG7, KAR5, UBX4, ABF2, IRC21, SDD2, SEC14, NAM7, PDL32, VBA1, YTA12, YMR090W, NPL6, AIP1, UTP15, CTF13, SNZ1, SRT1, PGM2,
MED11, ASC1, YMR119W-A, NCW1, PKR1, DLT1, SAS2, ECM16, RRB1, JLP2, REC114, YMR141C, FDO1, NDE1, TIF34, NUP53, MSS11, YMR173W-A, SIP18, ECM5, MMT1, FPY1, CTL1, HSC82, YMR196W,
VTI1, CIK1, RAD14, TOM40, YMR209C, MGL2, EFR3, CEF1, GAS3, SKY1, GUA1, ESC1, UBP8, ORA1, MTF1, RPS10B, BCH1, YHM2, RPL20A, COA6, GTO3, HOR7, YMR253C, GFD1, COX7,
YMR262W, PPA2, URA10, ZDS1, DSK2, PRM15, GPI12, AEP2, NGL2, TDA1, JNM1, LCB1, PRC1, GAS1, NIP1, UPA2, ELP6, YMR316C-B, ADH6, ERR3, YRF1-6, AAD14, RPD3, PEX6, LEM3,
KRE1, VNX1, ABH1, HXT14, PFS2, ATP11, ZIM17, RPS19B, TRF5, CLA4, MON2, RIM21, CAF40, ERG24, PRM1, BNI1, BSC4, IST1, YIF1, DSL1, GIS2, TEX1, MRPL17, RPA49, CRS1,
CWC25, SLA2, ATG2, ZWF1, LAP3, YNL235C, JJJ1, SQS1, ATG4, POP1, PPN2, RRG9, RIO2, SPS19, NNR1, YNL198C, WHI3, SLZ1, YNL195C, YNL194C, YNL193W, DUG3, YNL190W, SRP1, KAR1,
SWT21, MRPL22, MDG1, SKO1, BNI5, IGO1, CUZ1, RPC31, PGA2, MEP2, AAH1, TOM22, CPT1, MRP35, TOM70, CYB5, NOP15, POL1, MIC27, YNL095C, SAL1, SWS2, RPL9B, SUN4, GCD10,
NOP2, YNL058C, POR1, VAC7, MSG5, ALG11, SLM2, YNL046W, YNL043C, BOP3, IDH1, SIW14, KTR5, SAM50, SSN8, YNL019C, RLP7, DOM34, LRO1, YNR014W, ACC1, TIM23, RCF2, ARE2, MRPL50,
YNR025C, SEC12, SOL1, RSM19, COQ2, MVD1, TRM112, FPK1, MSO1, LYS9, POP2, NOG2, MNT4, FRE4, YNR065C, YNR068C, MAN2, COS10, YOL166C, ENB1, IMA2, HXT11, YOL153C, NOP8, PPM2,
ARG8, PFK27, GAS4, TRM13, HRP1, RPS19A, MCH4, RRI2, MSN1, PTH4, NDJ1, IZH4, PKH2, COQ3, TRM10, SPO21, MSH2, ATG34, REX4, DSC2, SDH5, MAM3, ARG1, GSH2, NTG2,
PRE6, YOL036W, SIL1, LAG2, IFM1, YOL014W, HRD1, HTZ1, RCL1, CSI2, TOP1, ALG6, UTP23, DNL4, TSR3, AUS1, YOR013W, ERP4, PET127, HSP10, AHC1, HST3, STI1, EXO1, GLO4,
CUE5, ETT1, YOR053W, VHS3, LPL1, SLD7, CYT1, GYP1, SKI7, BUD21, TGL5, YOR082C, OST3, ARF3, RKI1, KTR1, YOR111W, CEX1, AZF1, TRS33, RPT5, GCY1, UBP2, AFI1, ORT1,
YOR131C, EFT1, IDH2, SIA1, ARP8, PNO1, SPP2, PDR5, ISN1, DDP1, SEY1, RPS28A, YOR169C, YOR170W, MED4, LAS17, YOR186W, TUF1, MSB1, SPR1, ULS1, TOA1, BFR1, YOR203W, GEP3,
NOC2, PTP2, NPT1, YOR218C, MCT1, YOR225W, MKK1, KIN4, HES1, PUS7, YOR248W, TUM1, RPT4, RBL2, PNT1, YOR268C, PAC1, TPO4, CAF20, HEM4, RFM1, YOR283W, RDL1, RDL2, MPD1,
YOR289W, YOR292C, RPS10A, RRS1, BUD7, YOR302W, CPA1, ISW2, BIL1, YOR309C, NOP58, SFG1, COT1, FAA1, GNT1, FRT1, YOR331C, YOR333C, KRE5, RPA43, TYE7, PUT4, MNE1, MSC6, YOR364W,
YOR365C, NDD1, GDH1, YOR376W, AMF1, FRE5, YOR385W, PHR1, FDH1, HSP33, ERR1, PAU21, PAU22, HSP32, YPL278C, SAM3, PLC1, DIM1, YPL261C, CUB1, CLN2, BBP1, HFI1, YPL245W, IQG1,
CIN2, YPL238C, RVB2, VMA11, SSO1, FAS2, CET1, PCL8, BMS1, LEA1, RKM1, CSM4, RPL7B, RSA1, NAB3, GUP2, MF(ALPHA)1, MRN1, RTT10, TCO89, PPQ1, CUP9, TRE1, SET6, SVS1,
CDC60, PRM4, YPL150W, PXA1, FRK1, YPL136W, COX11, SPO19, TBF1, RNY1, VPS30, IDI1, YPL114W, CAR1, GDE1, SYH1, YPL102C, INA17, SEC62, ELP3, SEC16, SEN54, RPL21B, GPI2, MUK1,
YPL068C, HTC1, CWC27, ALD6, GRX5, SUR1, LCL1, LEE1, DIG1, VPS16, SSN3, YPL039W, SRL4, SVL3, PHO85, ERG10, MET12, RAD1, CTF19, SWI1, HST2, CIP1, MRPS16, RRP12, TAF3,
RQC2, TFC8, NCR1, LSP1, AIM45, HAL1, HAA1, SUT2, RPA135, MRX21, RLF2, ATP20, SDD4, EAF3, ATH1, APL4, NTO1, HTS1, ARP7, PUF2, THP3, YPR050C, MAK3, YPR053C, JID1,
ROX1, UBA3, ISA2, HOS1, NOT5, YPR078C, MRL1, DIB1, YPR084W, RDS3, TMH18, MRPL51, RPL11A, PRE2, ISR1, RPN7, GLD1, DBF20, YPR123C, YLH47, YPR126C, SCD6, YPR130C, NAT3, RRP9,
MEP3, LOA1, KAR3, NOC4, ASN1, NCE102, YPR150W, NCA2, TDA6, CUR1, SGV1, ORC4, TIF3, RHO1, JIP5, YPR172W, HDA3, AOS1, SEC23, ATG13, RPO26, SKI3, RPC82, QCR2, HPA2,
OPT2, YPR195C, SGE1, ARR1, YPR202W, YPR203W, Q0032, COX1, AI1, AI3, AI4, AI5_ALPHA, BI3, BI4, OLI1, VAR1, Q0142, SCEI, Q0255, ECM1, CNE1, YAL056C-A, FLC2, BOL3, YAL045C,
BOL1, PTA1, YAL042C-A, FUN12, YAL034C-B, PRP45, GIP4, LTE1, LDS1, FUN14, YAL004W, ERP1, SEN34, BUD14, DFP1, KTD1, SWH1, YAR053W, YAR060C, YAR070C, YAR075W, YBL109W, YBL107W-A, PKC1, SEA4,
RTG3, BNA4, MRX3, TEL1, ALG3, YBL081W, PET112, ATG8, YBL077W, AAR2, PRS4, YBL065W, PRX1, KIP1, YBL062W, YEL1, IAI11, PTH2, SAS3, SEC17, MOH1, RRT1, ERD2, URA7, MRPL16,
APL3, YBL036C, RIB1, HEK2, YBL029C-A, RPL19B, POP8, PEP1, FMT1, ALK2, HIR1, HTA2, HTB2, NTH2, RER2, COQ1, GPI18, RCR1, IPP1, YBR012C, YBR013C, MNN2, KAP104, GAL7, GAL10,
GAL1, SCO2, OLA1, YBR027C, YBR032W, PDX3, FAT1, QDR3, ZTA1, FMP23, RPS11B, YBR053C, YRO2, PRP6, MRX18, AKL1, ORC2, YBR062C, CNM1, YBR064W, ECM2, TAT1, HSP26, MIS1, AAC3,
DPB11, SIP4, EXO70, ALY2, TAX4, ARP4, ARG2, YJL070C, UTP18, ZAP1, AIM22, SDH9, NSP1, LOH1, MAD2, YBR219C, YDR034C-C, YDR170W-A, CSH1, YDR365W-B, LYS20, YER160C, YEL076C, YER138C, YER137C-A,
YGR038C-B, YGR109W-B, YHL009W-A, YIL080W, YIL082W-A, YLR035C-A, YLR227W-B, YLR227W-A, YLR256W-A, YML039W, YMR045C, YNL284C-B, YOL103W-A, YOR142W-A, YOR343W-B, YOR343W-A, YPR137C-B, YPR137C-A, YPR158C-C, YBR012W-A, YBL101W-A, AAP1, YBR012W-B, YCL020W, YDR261W-A,
YHR214C-B, YLR410W-B, YML045W-A, YMR046C, YMR051C, YIL082W

Microarray analysis - WT vs TF Deletion (indirect evidence; Salin 2008, PMID 18627600). Strain BY4742. Condition: Grown in YPD medium at 30 ºC to and A600 of 0.5. Sodium selenite (1 mM) treatment for 60 min. Transcription factor gene deletion. Genes negatively regulated (2851):
PAU8, SEO1, YAL066W, TDA8, YAL064W, FLO9, NHP6B, TIM12, PBY1, MMS4, YBR099C, FES1, EXO84, SIF2, YBR103C-A, YMC2, SND3, AIM3, CMD1, ALG1, YSA1, CYC8, RAD16, GRS1, YBR124W,
PTC4, OPY1, SHE3, CCZ1, AGP2, HSL7, YBR134W, MEC1, YBR138C, BMT2, MAK5, SUP45, ADH5, MRPS9, RTC2, TBS1, APD1, SPP381, CNS1, IFA38, CDC28, EXO5, ARL1, UBS1, TYR1,
NPL4, SEC66, UMP1, YBR174C, ECM31, EHT1, FZO1, SMP1, MBA1, NTC20, RPS9B, YBR191W-A, PGI1, TAF5, KTR4, BEM1, DER1, COS111, LDH1, KTR3, DUR12, NGR1, MET8, SDS24, ATG12,
PYC2, YBR224W, YBR225W, SWC5, PBP2, ERT1, VVS1, GPX2, ISW1, ENP1, HIS7, DUT1, SRB6, TRS20, MTC4, RCF3, RIB5, RGD1, MIC12, TSC10, SLM6, EFM2, CHK1, YBR277C, DPB3,
HAB1, APE3, YBR287W, BSD2, CTP1, VBA2, PHO89, PAU24, VBA3, YCL065W, CHA1, VAC17, FYV5, MIC10, PRD1, PBN1, APA1, SPS22, MGR1, PDI1, YCL041C, YCL042W, LSB5, MXR2, STE50,
HIS4, HBN1, FRM2, YCL023C, LEU2, NFS1, ILV6, CWH36, LDB16, RER1, YCL001W-A, YCL001W-B, YCR001W, CDC10, YCP4, YCR006C, DFP3, RVS161, ADP1, POL4, CWH43, YCR018C-A, PET18, HTL1, HSP30,
RHB1, SYP1, SNT1, RRP43, RBK1, PHO87, BUD5, MATALPHA2, MATALPHA1, YCR043C, PER1, IMG1, YCR049C, ARE1, CTR86, TVS1, RAD18, SED4, IMG2, RSA4, SOL2, ERS1, FUB1, PAT1, SRB8,
AHC2, TRX3, YCR085W, ABP1, FIG2, YCR090C, CDC39, CDC50, HMRA2, HMRA1, YCR097W-A, GIT1, YCR099C, EMA35, YCR101C, YCR102W-A, PAU3, RDS1, YDL247W-A, AAD4, YDL241W, ADY3, GUD1, PHO13, YPD1,
GYP7, MFG1, SSB1, FMP45, YDL221W, CDC13, RRI1, GDH2, PRR2, NOP6, UGA4, CWC2, GLE1, YCX1, MGT1, YDL199C, YDL196W, SNF3, NUS1, ARF1, RBS1, PPH22, YDL187C, YDL186W, YDL185C-A,
PCL9, DLD2, YDL177C, GID12, AIR2, PAR32, YDL172C, UGA3, SFA1, CDC36, CDC9, YDL162C, ENT1, DHH1, STE7, CLB3, MSH5, YDL152W, RPC53, ATG9, NOP14, RPN5, LDB17, CRD1, SCM3,
RGT2, RDI1, SRF1, PCL2, HNT1, YDL124W, UBP1, EXP1, HEM25, YDL118W, NUP84, TRM3, RRP42, TMA17, KIN28, MSS2, QRI7, QRI1, POL3, BUG1, SNU23, PMT1, PMT5, SRP14, UBX3,
RAM1, ASM4, LUC7, YDL086W, YDL085C-A, RPP1A, MRK1, RXT3, RPL31A, AHK1, UBC9, YDL062W, RAD59, MBP1, PSA1, MCH1, SLC1, LHP1, YDL050C, SIT4, FAD1, MTF2, PRP11, PUS9, GPR1,
ARP2, MRX9, RTK1, DIA3, YDL023C, GPD1, RPN4, OSH2, CDC7, YDL016C, NOP1, SLX5, GRX6, MED2, ATP16, NHP10, RMD1, RCR2, MAF1, SNQ2, RPL4B, YDR015C, DAD1, KCS1, GCV1,
FAL1, ATG31, SES1, PST2, MRH1, LYS14, YDR034C-A, CPP3, KRS1, ENA1, RSM10, HEM13, BAP3, HEM12, DET1, DBF4, YDR053W, CDC34, PST1, YOS9, TGL2, AIM7, RPS13, RTR2, DOS2,
PAA1, IPT1, TPS2, SED1, SHU2, TFB5, RRP8, TVP23, SSS1, RRP1, VTC5, UBC13, GIS1, MSH6, GRX3, BMH2, TVP15, YDR102C, SPO71, TRS85, YDR112W, MRX14, MRPL1, VBA4, TRM1,
INO2, YDR124W, YDR131C, MRX16, CCW22, YCF1, HPR1, MTQ2, PEX7, SAN1, TAF12, YDR149C, GIR2, ENT5, YDR157W, SAC3, SEC5, TAF10, CDC37, STB3, HSP42, SUP35, ARG82, NGG1, UBC1,
CSN9, NVJ3, SAS4, PLP1, SND1, YDR187C, RVB1, HST4, YDR193W, MSS116, RKM2, VPS64, RAV2, YDR203W, MSC2, YDR209C, CPP2, TCP1, ADR1, SPR28, MFB1, YDR220C, YDR222W, COX20, RTN1,
PRP42, FMN1, SNU56, BUD26, PRP28, PAM1, BTT1, RMD5, RKM4, HSP78, SWM1, YDR262W, DIN7, AKR1, PEX10, CIA1, MSW1, YDR274C, PMP3, RNH202, RRP45, MRX10, GCN2, ZIP1, INM2,
RTT103, SSD1, DPL1, MHR1, ATP5, CFT1, CPR5, HNT2, PMT7, TFB1, RAD34, IPK1, OMS1, MCM21, TIM11, UTP4, PEX3, RQC1, SWR1, MRPS28, YDR338C, YDR340W, YDR341C, HXT7, HXT3,
MRP1, PAL1, ATP22, SBE2, YPQ2, TRR1, SPC110, CNL1, GGA1, YDR360W, ESC2, MOR1, YPR1, DXO1, CTS2, VPS74, FRQ1, ATP17, LSM6, RGA2, SDH6, YRA1, CIN10, RVS167, SHE9,
SXM1, NCB2, YDR401W, DIT2, DIT1, MRP20, PDR15, TRS120, DFM1, YDR413C, ERD1, YDR417C, HKR1, ARO80, SIP1, DYN2, SNX41, YDR426C, RPN9, TIF35, YDR433W, GPI17, PPM1, GPI19, LRS4,
DOT1, RPS17B, UTP6, RPS18A, PPN1, NHX1, TOM1, HEH2, MRPL28, STP1, RMT2, YDR467C, TLG1, SDC1, TRS31, PRP3, JIP4, YDR476C, SNF1, PEX29, CWC21, KRE2, VPS60, RIB3, PKH1,
IZH1, MZM1, RSM28, PUF6, ITR1, SEC20, LCD1, PLM2, LPP1, SPG3, PSP1, GIN4, SDH7, EMI1, GRX2, FPR2, SPS1, SNA2, YDR526C, HLR1, APA2, CAB1, HSP31, YDR535C, FDC1,
YDR544C, YRF1-1, YEL077C, YEL074W, YEL073C, RMD6, DLD3, HXT13, AVT2, CAN1, NPR2, SOM1, PCM1, MAK10, VMA8, RML2, TCA17, FRD1, YEL045C, GTA1, GDA1, CYC7, UTR4, UTR5, MTC7,
MCM3, SPF1, ECM10, YEL028W, VMA3, YEL023C, GEA2, PXP1, GTT3, EDC3, VAC8, GCN4, MIT1, VAB2, WBP1, IRC22, FMP52, YND1, PAC2, YER010C, TIR1, PRP22, BUD25, FAA2, SBH2,
GPA2, RPN3, SRB4, PRO3, YAT2, GCD11, GAL83, MIG3, YPT31, FIR1, ZRG8, ARB1, HVG1, YER039C-A, ERG28, MEI4, SPO73, SAP1, ISD11, PIC2, HIS1, HMF1, PET117, CEM1, GPP2,
YER066C-A, RNR1, TDA2, PTP3, YER076C, YER079W, LDM1, ILV1, SBH1, PTC2, IES5, AIM11, RAD51, YER097W, UBC6, RPS8B, RTT105, NUP157, GLE2, LSM4, BOI2, YER119C-A, YER121W, GLO3, YCK3,
VFA1, COM2, PMD1, GLC7, YER134C, GDI1, UBP5, SCC4, PEA2, UBP3, BEM2, COG3, YER158C, BUR6, SPT2, RAD4, PAB1, CCA1, ADK2, BRR2, RAD24, TMT1, BMH1, PDA1, FAU1,
TOG1, YER186C, YER187W, YER189W, YRF1-2, YFL068W, YFL067W, YFL066C, YFL063W, COS4, SNO3, SNZ3, DAK2, ALR2, SWP82, SEC53, LAM5, FET5, YPT1, RPO41, RPL22B, RIM15, YFL032W, AGX1, CAK1,
CAF16, GYP8, BST1, BUD27, GAT1, PAU5, LPD1, SMX2, HSP12, YFL012W-A, IES1, HXT10, BLM10, VTC2, MSH4, DEG1, NIC96, YFR006W, YFH7, FAR7, MIC19, YFR012W-A, CMK1, GSY1, AIP5,
IGD1, YFR018C, CSS2, ATG18, ROG3, LSB3, SMC2, RRT5, QCR6, PHO4, RSC8, OSW7, SAP155, KEG1, IRC6, DUG1, RMD8, KGD4, YFR057W, COS12, PAU11, YGL258W-A, VEL1, FZF1, RMR1,
ZIP2, PDE1, BRR6, TAD1, ANK1, KAP114, MTO1, YGL235W, SEC15, YGL230C, SAP4, SHE10, VID30, OST5, MTC3, VRG4, SDT1, COG1, NIF3, BOL2, MDM34, YGL218W, CLG1, YGL214W, NCS6,
KEX1, MDS3, HOS2, YGL193C, COX13, CDC55, COX4, TPN1, STR3, GTS1, ATG1, YGL177W, SAE2, BUD13, ROK1, SPO74, CUP2, YGL165C, YRB30, YIP5, AIM14, RCK1, CDC43, LYS5, YGL149W,
TIP20, GPI10, YGL140C, FLC3, MRM2, YGL132W, SNT2, CEG1, CWC23, SCS3, GPG1, COQ8, YGL118C, ARO5, SNF4, YGL114W, TAF6, NSA1, MLC1, VPS73, RPL28, LSG1, USE1, SRM1, VPS45,
PAN2, SPC105, NUP145, NBP35, MF(ALPHA)2, MMS2, MAD1, LCL3, MIY3, MPC1, KXD1, MPS2, HSF1, YGL072C, RPB9, YGL069C, MNP1, NPY1, MRH4, PUS2, PYC1, YBP2, SDS23, PRM8, TYW3,
RPT6, ALG13, DST1, YGL042C, YGL039W, PNC1, VIR1, MIG1, HOP2, RPL24A, RPL30, PGD1, YGL024W, STT3, JAC1, BIL2, PDR1, SCL1, LEU1, PMA1, BRP1, PMC1, COG7, PEX31, TFG2,
PRP18, STF2, NMA2, YGR011W, MCY1, MSB2, EAT1, YGR016W, UGA1, DPC29, MTL1, THG1, YGR026W, RPS25A, ERV1, POP6, IMO32, CAX4, KSS1, BUD9, MTE1, NQM1, YGR045C, TAM41, TFC4,
UFD1, YGR050C, FMP48, MCO32, YGR054W, MUP1, RSC1, SPR3, ERG25, COX18, SPT4, YGR067C, YGR069W, ROM1, YGR073C, PRP38, MRPL25, PEX8, TWF1, TOM20, GCD2, MRP13, RPL11B, PDC6, CTT1,
NNF2, PRP31, DBF2, DRN1, TPC1, ESP1, TEL2, MDR1, NOP7, SRB5, VMA21, YGR107W, YGR111W, SHY1, YGR114C, COG2, MEP1, PPT1, YGR126W, FHN1, PHB1, PRE9, YGR137W, YGR139W, THI4,
ECL1, RPL24B, GPC1, GTO1, NSR1, YGR160W, GTR2, YGR164W, MRPS35, CLC1, PEX35, PSD2, MSM1, YIP1, RBG2, ATF2, PBP1, OKP1, RNR4, TIM13, QCR9, UBR1, TYS1, TFG1, BUB1,
YGR190C, TDH3, PDX1, XKS1, FYV8, SNG1, PCT1, CIR1, RTA1, MRPL9, TOS2, HSV2, AZR1, AMA1, YGR226C, DIE2, NAS6, MIC26, SPG1, KEL2, PFK1, MPC3, LSC2, BRF1, CPD1,
SOL4, MGA1, RIE1, GND2, MTM1, TNA1, APL6, SAY1, HUA1, YGR269W, SLH1, EFG1, TAF1, RNH70, SCW4, YOR1, UPA1, IMA1, YGR290W, MAL12, YGR293C, COS6, YRF1-3, YHL050C, ARN2,
PAU13, YHL041W, MUP3, SBP1, WSC4, SNF6, AIM17, MCO14, YHL017W, YLF2, OTU2, YHL012W, ETP1, HSE1, OSH7, QCR10, NEM1, GPA1, DIA4, YSC83, ARG4, DED81, RPS27B, YHR022C, MYO1,
THR1, RPN1, YHI9, SLT2, PIH1, BRL1, PUT2, MSC7, SRB2, DOG2, YHK8, FSH1, YHR049C-A, CUP1-1, RSC30, CPR2, MED6, VMA22, GIC1, RPP1, SSZ1, RRP3, SSF1, HTD2, DYS1,
QNS1, PPE1, PTC7, IRE1, SAE3, LAM4, IPI1, NAM8, YNG2, AHT1, HXT1, YHR095W, HXT5, PAL2, SFB3, BIG1, SBE22, GRE3, YPT35, CTM1, YHR112C, BZZ1, DMA1, MSH1, CIA2,
EPT1, YHR125W, YHS7, ARP1, YHR130C, IGO2, NSG1, SPL2, YHR138C, YHR139C-A, YHR140W, CHS7, YHR145C, PEX28, MTC6, SPO12, LIN1, REC104, KEL1, TDA11, YAP1801, DNA2, CDC23, MTG2, FMO1,
ROF1, STB5, OYE2, GND1, KOG1, IKI1, PTH1, ERG9, LNP1, NVJ1, AIM46, RPN10, PPX1, SMN1, RPS4B, MNL1, SKN7, SET5, YHR213W, IMD2, YHR217C, YHR218W, YIL175W, YIL174W, VTH1,
IMA3, NIT1, UBP7, VPR1, ESL1, MLP2, SLN1, PAN6, SSL2, CCT2, YIL141W, OM45, VHS2, FLX1, RPL16A, MET18, RRT14, STH1, AYR1, SIM1, POG1, QDR2, RPI1, RHO3, POR2,
SDP1, HOS4, COX5B, PFK26, MOB1, YIL102C, FYV10, BMT5, PRK1, LYS12, YIL092W, ICE2, YIL089W, AVT7, YIL086C, THS1, RCI37, SEC28, YIL067C, FIS1, EFM4, YIL060W, YIL059C, YIL058W, RGI2,
VHR1, DFG10, MET30, PIG2, GVP36, TED1, CAP2, BCY1, ULP2, SSM4, EMC5, IRR1, YIL025C, ATG45, TIM44, RPB3, HIS6, VID28, BAR1, TIR3, DOT5, EPS1, CFD1, SGN1, MPH1,
IST3, PAN1, EGH1, PRI1, MSL1, DSN1, STS1, SQT1, VLD1, YIR016W, YAP5, YIR020W-A, MRS1, DAL1, DCG1, DAL7, NRE1, IRC24, GTT1, YJL225C, PAU1, YJL215C, NCE101, YJL202C, ECM25,
UBP12, YJL195C, CDC6, YJL193W, RPS14B, RPL39, MNN5, ATP12, PFD1, ATG27, RFA3, ASG7, YJL169W, ERG20, TPK1, YJL163C, JJJ2, PIR5, SSY5, FBP26, SNA3, YJL150W, SMT1, SFH5, ROQ1,
TIM17, IRC9, RPB4, GLG2, YJL132W, AIM23, PBS2, GCD14, LSM1, YJL118W, PHO86, ASF1, MDV1, CCT7, PAM16, GSH1, LSB6, CHS6, PHS1, BCK1, YJL027C, RNR2, APS3, PET130, BBC1,
TPH3, MAD3, YJL012C-A, RPC17, YJL009W, CCT8, YJL007C, CTK2, COX16, OST1, PRE3, SAG1, APL1, MHO1, TDH2, CAL4, PEX39, GPI14, ILV3, YJR018W, REC107, BNA1, RBH2, RAV1, RAD26,
HUL4, MLO127, URB2, NUP85, POL32, TAH11, UTR1, YJR056C, PTK2, CBF1, MNN14, NTA1, RPA12, CCT5, ARP3, YAE1, CDC11, MIR1, YJR079W, AIM24, EAF6, ACF4, YJR084W, STE18, YJR087W,
EMC2, GRR1, JSN1, BUD4, YUH1, AIM25, RSM26, VPS25, LIH1, ABM1, YMR1, PXP2, NNF1, RSM7, YJR114W, ATP2, IBA57, VPS70, NMD5, XPT1, MET5, HIR3, YJR142W, DAN1, DAN4,
YJR154W, SOR1, PAU16, YKL223W, SRY1, URA1, OXP1, TRP3, STE6, ADD66, LOS1, EAP1, PTK1, PEX1, MST1, SDS22, CNB1, HYM1, PXA2, FAT3, LOT5, RPL17A, STE3, YKL177W, NNK1,
MRPL38, YKL169C, KKQ8, MRP49, TPK3, YKL165C-A, MCD4, PIR1, PIR3, YKL162C-A, ELF1, APE2, RSM22, GPM1, NNR2, MCR1, SDH1, MRP8, TGL1, MRPL31, APL2, OCT1, RCI50, SHE2, PGM1,
RRN3, SSH4, YKL123W, SRP21, YKL118W, SBA1, PRR1, APN1, RAD27, ABF1, YKL111C, YKL107W, GFA1, APE1, HSL1, CWP2, CWP1, YJU3, MBR1, BUD2, CAB3, YKL083W, SMY1, PSG1, YKL076C,
STB6, YKL070W, YKL066W, YET1, MNR2, BLI1, MDM35, ASK1, SFK1, CSE4, ANR2, DCW1, PRI2, MMO1, PHD1, SPC42, NFU1, UGP1, TUL1, YKL033W-A, YKL030W, MAE1, URA6, SKA1, MAK11,
MFI2, SWD2, HCS1, PUT3, CCE1, UFD4, MRT4, CAP1, SFT1, RPL14A, BYE1, AUR1, MRP17, VPS1, OSH6, ECM9, MEH1, FPT1, YKR012C, YPT52, YKR015C, MIC60, HEL1, VPS51, ALY1,
NTR2, YKR033C, SPC34, KAE1, YKR041W, UTH1, UIP5, YKR047W, NAP1, FMP46, TRK2, MRS4, YSR3, UTP30, KTR2, TFA2, LAS1, GPT2, BET3, YKR070W, DRE2, SIS2, YKR075C, MSA2, VPS501,
MTD1, NUP133, OMA1, PTR2, BAS1, VBA5, YLL067C, YLL066C, AYT1, MHT1, MMP1, GTT2, JLP1, YCT1, AQY2, COF1, YBT1, SDH2, UBI4, ENT4, RIX7, IRC19, YLL032C, GPI13, ISA1,
PAU17, SSA2, POM33, YLL020C, KNS1, DPS1, SOF1, COX17, LMO1, MMM1, ORC3, DNM1, THI73, SSK1, PAM18, LOT6, YLR012C, GAT3, PML1, YEH2, SDO1, IZH3, SNF7, AAT2, ADE16,
YLR030W, YLR031W, RSC58, MLH2, PAU23, RIC1, AFB1, NFG1, TRX1, PDC1, STU2, YLR046C, SPT8, ERG3, FRS1, PER33, MEF1, LAM6, RPL10, FMP25, BOS1, SIC1, GAL2, SRL2, CSF1,
ALT1, XDJ1, GIS3, IOC2, KIN2, HRT3, CHA4, ICT1, MIM2, ERG27, YLR101C, CDC45, SEN2, REA1, REX3, AHP1, MSL5, CLF1, TML25, YLR122C, YLR123C, YLR124W, YLR126C, APC2, USB1,
SLX4, TIS11, RRN5, DPH6, SPE4, SMD3, GID11, PCD1, ACS2, ASP3-1, YLR162W, SEC10, UPS2, TAG1, CBF5, YLR179C, TOS4, YLR184W, ATG26, NMT1, NOP56, PBA1, YLR202C, MSS51, FRE1,
CPR6, COA4, MSC3, UTP13, UCC1, YLR225C, BUR2, ADY4, YLR230W, YLR232W, LIP2, CSC1, ARV1, GPN3, ERF2, YLR252W, CQD2, HAP1, YLR257W, HSP60, YPT6, TMA7, RPS28B, PDR8, BOP2,
SEC22, DCS1, CMG1, YCS4, YSH1, YLR278C, YLR280C, YLR282C, PUT7, ECI1, NNT1, YLR287C, GUF1, GCD7, SEC72, GSP1, YLR294C, YLR296W, YLR302C, CDA2, ATG39, MRPL15, YLR317W, BUD6, NMA1,
REC102, MID2, VRP1, YLR338W, SPO77, YLR345W, DIC1, ORM2, NIT3, BUD8, TAL1, ILV5, ATG33, RSC2, YLR358C, VPS38, DCR2, NMD4, VID22, YLR374C, STP3, SEC61, YLR379W, CTF3, REH1,
RPS29A, YLR400W, DUS3, YLR402W, DUS4, RPL31B, VIP1, CTR3, BER1, INA1, YLR416C, VPS36, CDC73, RPN13, DCK1, ATG17, MAG2, YLR428C, CRN1, SEN1, IMD3, CNA1, SEC39, YLR444C, GMC2,
NGK1, VMA6, SST2, NBP1, GAB1, YLR460C, PAU4, YLR463C, YLR465C, YRF1-4, YRF1-5, PGA3, TUB3, YML122C, GTR1, YML119W, ATR1, VAN1, DAT1, CTK3, YML108W, SEC65, CAC2, YML101C-A, YML099W-A,
YML094C-A, PRE8, YML089C, AIM33, TUB1, DUS1, BET5, WAR1, ITT1, SMA2, NTE1, HUG1, SML1, YML057C-A, CYB2, YML053C, SUR7, GAL80, RSE1, GSF2, CAT2, YMD8, LFT1, CGI121, AMD1,
YML034C-A, RAD52, RCF1, USA1, TSA1, RPS17A, NSE5, PPZ1, UBX2, RAD33, ERG6, YAP1, GIS4, GLO1, YML003W, VRL1, YPT7, MIX17, AIM34, TAF4, PLB2, YMR007W, ADI1, ERG5, SOK2,
FMS1, MAC1, UBC7, YMR027W, TAP42, YMR031W-A, RCH1, MIH1, CCS1, ARG80, MCM1, IOC4, ERB1, FAR3, STV1, BUB2, YMR057C, FET3, SEN15, RNA14, RIM9, AEP1, SOV1, NAT4, MOT3,
IRC21, SDD2, RCO1, SEC14, ISF1, YMR082C, YMR085W, SEG1, YMR086C-A, VBA1, AIP1, SNO1, MTG1, ATP25, YMR099C, MUB1, LAF1, YPK2, SPG4, ILV2, HFD1, EUC1, FOL3, YMR114C, SPC24,
ASI1, ADE17, RPL15B, YMR122C, EPO1, STO1, POM152, JLP2, GID8, YMR135W-A, RIM11, SIP5, YMR141C, RPL13B, FDO1, TIF34, LDO45, SWP1, YIM1, YMR153C-A, RIM13, YMR155W, MRPS8, ATG16, INP2,
CEP3, ALD2, EAR1, DDR48, PAI3, SPT21, YMR181C, RTP1, YMR187C, GCV2, SGS1, SPG5, YMR193C-A, RPL36A, YMR194C-A, CIK1, ROT1, ERG2, YMR206W, HFA1, EFR3, SCJ1, FMP42, FSH2, UBP8,
PEP5, FUS2, RNH1, TAF9, CUS1, YHM2, COA6, FAA4, GAD1, MLO1, YMR253C, YMR254C, PET111, TIF11, TPS3, PRP24, BUL1, CAT8, GPI12, RIT1, NGL2, GOT1, YMR294W-A, GSR1, LIP1,
DYN3, ADE4, YME2, UBP15, SCW10, GAS1, NIP1, GLC8, YMR315W, YMR316C-A, FET4, YMR321C, YNL337W, COS1, DDI2, SNO2, SNZ2, THI12, MDJ2, FIG4, KRE1, VNX1, YNL319W, HXT14, PHA2,
ATP11, DAL82, RFA2, STB1, MRPS18, BXI1, YNL303W, MSB3, RFC3, YNL285W, MRPL10, POP3, BOR1, GOR1, TOF1, ALP1, LYP1, PIK1, YNL266W, PDR17, POL2, ORC5, LTO1, ATX1, SIP3,
RTC4, NRD1, SUI1, NAR1, KEX2, YTP1, SIN4, BNI4, PDR16, URE2, SQS1, ADE12, ALG9, RAP1, PEX17, VID27, MRX7, MER1, YNL208W, YNL205C, YNL203C, PSY2, GCR2, CHS1, KAR1,
UBP10, MRPL19, YNL184C, NPR1, IPI3, RPS3, TDA7, NOP13, APC1, FMP41, CBK1, YGP1, ASI2, PGA1, NSG2, YCK2, GIM3, YNL146W, AAH1, YNL140C, EAF7, FPR1, YNL134C, NRK1, TEP1,
FAR11, ESBP6, NAF1, MRP35, TOM70, NCS2, DCP2, DMA2, YNL115C, RPC19, YAF9, INP52, LEU4, MIC27, RAS2, PHO23, RPS7B, APP1, NST1, RHO2, TOP2, TCB2, END3, PMS1, EOS1,
TPM1, NIS1, MLF3, LAT1, TOM7, RPL16B, FKH2, YNL067W-A, YDJ1, ALG11, LAP2, YIP3, YNL040W, NCE103, HHT2, SSN8, FAP1, HDA1, ARK1, YNL019C, YNL018C, PUB1, PBI2, SPO1, PYP1,
ASI3, SIS1, LST8, MRP7, CIT1, YNR001W-A, ATO2, YNR005C, VPS27, ATG3, LRO1, CSE2, PRP2, URK1, PHO91, ARE2, ATP23, YNR021W, SNF12, MPP6, BUD17, ALG12, HUB1, ABZ1, MRPS12,
DBP6, ZRG17, MRX15, AGA1, PET494, MSO1, LYS9, ESF2, HOL1, BIO5, BIO3, YNR061C, PUL4, BSC5, YNR071C, HXT17, AIF1, PAU6, YNR077C, AAD15, BDS1, YOL163W, YOL162W, PAU20, YOL160W,
